A KEGG module

[Reaction steps]
Step 1: Starch => D-Glucose 1-phosphate. Starch + Orthophosphate <=> Amylose + D-Glucose 1-phosphate (R02111, EC 2.4.1.1); catalysed by glycogen phosphorylase (PYG, glgP, K00688), 4-alpha-glucanotransferase (malQ, K00705), glycogen debranching enzyme (AGL, K01196), pullulanase (pulA, K01200), glycogen debranching enzyme (glgX, K02438), glycogen phosphorylase/synthase (K16153), 4-alpha-glucanotransferase (jgt, K22451). Genes: human PYGB, PYGL, PYGM, AGL; budding yeast GPH1, GDB1; Arabidopsis PHS1, PHS2, DPE2, DPE1; E. coli malP, glgP, malQ, glgX.
Step 2: D-Glucose 1-phosphate => D-Glucose 6-phosphate. D-Glucose 1-phosphate <=> D-Glucose 6-phosphate (R08639, EC 5.4.2.2, 5.4.2.5); catalysed by phosphoglucomutase (pgm, K01835), phosphomannomutase / phosphoglucomutase (pmm-pgm, K15778). Genes: human PGM1; budding yeast PGM1, PGM2, PRM15; Arabidopsis PGM3, PGM2, PGM; E. coli pgm.

[Required orthologs, block by block]
Step 1: glycogen phosphorylase (PYG, glgP, K00688) or glycogen phosphorylase/synthase (K16153)
Step 2: glycogen debranching enzyme (AGL, K01196) or [[4-alpha-glucanotransferase (malQ, K00705) or 4-alpha-glucanotransferase (jgt, K22451)], then [glycogen debranching enzyme (glgX, K02438) or pullulanase (pulA, K01200)]]
Step 3: phosphoglucomutase / phosphopentomutase (PGM2, K15779) or phosphoglucomutase (pgm, K01835) or phosphomannomutase / phosphoglucomutase (pmm-pgm, K15778)

[Logical definition]
(K00688,K16153) (K01196,((K00705,K22451) (K02438,K01200))) (K15779,K01835,K15778)

[Organisms with the complete set]
  2463 genomes: Bacteria 1502, Animals 770, Fungi 178, Protists 13
  Including Homo sapiens (human), Mus musculus (house mouse), Drosophila melanogaster (fruit fly), Caenorhabditis elegans (nematode), Saccharomyces cerevisiae (budding yeast), Escherichia coli K-12 MG1655

Name of this module: Glycogen degradation, glycogen => glucose-6P
KEGG module M00855
Class: Pathway modules > Carbohydrate metabolism > Other carbohydrate metabolism

[Pathways]
  Starch and sucrose metabolism (map00500)
  Metabolic pathways (map01100)
